# C8x-C8y:*-O1a:C8x+C8y-C8x+C8y; C8x-C8y:*-O1a:C8x+C8y-C8x+C8y
KEGG reaction class RC00716 (atom-type changes at the reaction centre, the different atoms and the matched atoms)

## Substrate-product pairs
  4-Cresol / 2,4,6-Trihydroxytoluene

## Reactions
  2,4,6-Trihydroxytoluene <=> 4-Cresol (R08041)

## Pathways
  Nitrotoluene degradation (rn00633)
  Microbial metabolism in diverse environments (rn01120)
